MNXR159458: reaction in the MetaNetX namespace

Reaction: Glycerophosphoglycoglycerolipid (MNXM1093075) + Phosphatidylglycerol dioctadecanoyl (MNXM1093979) + D-alanine (MNXM1105731) = Lipoteichoic acid (MNXM1093317)
Not balanced or not checked.

The same reaction in each source database:
- BiGG LPTAB3: Lipoteichoic acid = D-Alanine + Glycerophosphoglycoglycerolipid + Phosphatidylglycerol dioctadecanoyl
